Relations of Homo sapiens SON in Comparative Toxicogenomics Database, through Pathway Commons
This database curates links between chemicals and genes. Its gene-to-gene pairs are inferred by rule, often only because both genes are linked to the same chemical, so the cited papers may not show a direct effect.

SON has its state changed by OGA.
SON is affected by 17beta-estradiol [PMID 16514628]; 2-amino-14,16-dimethyloctadecan-3-ol [PMID 32044396]; 2-methylcholine [PMID 21179406]; Aroclor 1254 [PMID 16934159]; FR900359 [PMID 37730182]; Phosphorus [PMID 17715259]; Selenium [PMID 19244175]; Vincristine [PMID 23649840]; Vitamin E [PMID 19244175]; afimoxifene [PMID 16514628]; aflatoxin B1 [PMID 27153756]; all-trans-retinoic acid [PMID 15498508]; aristolochic acid A [PMID 33212167]; atrazine [PMID 22378314]; benzene [PMID 16188086]; benzo[a]pyrene diol epoxide I [PMID 19150397]; bisphenol A [PMID 33376534]; cadmium dichloride [PMID 25596134]; caffeine [PMID 35688186]; chloroacetaldehyde [PMID 25596134]; cidofovir anhydrous [PMID 25596134]; cisplatin [PMID 25596134, 27594783]; clodronic acid [PMID 25596134]; cobalt dichloride [PMID 19376846]; coumarin [PMID 35688186].
SON is affected by cyclosporin A [PMID 25596134]; dioxygen [PMID 25596134]; enzyme inhibitor [PMID 23301498]; fulvestrant [PMID 16514628]; hexadecanoic acid [PMID 28073184]; ifosfamide [PMID 25596134]; indometacin [PMID 16984733]; ivermectin [PMID 32959892]; mono(2-ethyl-5-oxohexyl) phthalate [PMID 34478338]; quercetin [PMID 35688186]; raloxifene hydrochloride [PMID 16514628]; ribonucleotide; tamibarotene [PMID 15498508]; thimerosal [PMID 27188386]; trichostatin A [PMID 24935251]; urethane [PMID 28818685]; valproic acid [PMID 20546886, 21427059, 23179753, 25979313, 28001369]; vorinostat [PMID 27188386].